CLDN3: innate immunity interactions
Curated in InnateDB. Organism: Homo sapiens.

- CLDN3 interacts with EGR1 (physical association; CLDN3 dna). chromatin immunoprecipitation assay, prostate cancer cell line, PMID 19032775